Ortholog: multidrug efflux pump
KEGG ortholog K19585
Symbol: oqxB
